Organism: Photorhabdus luminescens subsp. laumondii TTO1
Source: RegPrecise 3
Regulator type: Transcription factor
Regulation mode: repressor
Size: 3 genes in 1 operons
Method: comparative genomics reconstruction; positions are relative to the first gene's start codon

Regulated operons:
Operon aceB-aceA-aceK
  Site: AAAATGGAAATCGTTTTTGATTTA at -77 (score 7.9)
  aceB (plu4396): malate synthase A
  aceA (plu4395): isocitrate lyase
  aceK (plu4394): bifunctional isocitrate dehydrogenase kinase/phosphatase protein

Regulon: IclR regulon
Biological process: Glyoxylate bypass
Effector: Pyruvate; Glyoxylate
Regulator family: IclR
Regulator locus tag: plu4392
Regulog: IclR - Enterobacteriales
